A biosynthetic gene cluster
Organism: Aspergillus terreus NIH2624 (NCBI taxon 341663)
Biosynthetic class: terpene
Locus: NT_165929.1, positions 472400-482020
Annotation: completeness unknown, quality questionable.

Genes, in cluster order
- ATEG_04415 (XP_001213593.1): dihydroxy-acid dehydratase
- ATEG_04416 (XP_001213594.1): hypothetical protein. predicted role: biosynthetic; domains TRI5
- ATEG_04417 (XP_001213595.1): hypothetical protein. predicted role: biosynthetic, additional; domains p450
- ATEG_04418 (XP_001213596.1): hypothetical protein. predicted role: biosynthetic, additional; domains p450

References: PMID 29995859, doi:10.1007/s00203-020-01923-x

This cluster makes aspterric acid (MIBiG BGC0001475).

Compounds
- aspterric acid: C15H22O4, 266.1518 Da; SMILES CC(=C1CCC23C1CCC(C(C2)OC3)(C(=O)O)O)C; bioactivity: cytotoxic at 26.71 µg/mL, antifungal, antibacterial, antioxidant; database ids pubchem:73753386